Curated chemical-gene interactions, Comparative Toxicogenomics Database (part 5 of 6)
Organism: Danio rerio

- [the compound results in increased abundance of Particulate Matter] which results in increased expression of PLEKHS1.3 mRNA (PMID 34057650)
- [the compound results in increased abundance of Particulate Matter] which results in increased expression of PLIN6 mRNA (PMID 34057650)
- [the compound results in increased abundance of Particulate Matter] which results in increased expression of PLIN6 protein (PMID 34057650)
- [the compound results in increased abundance of Particulate Matter] which results in increased expression of PLVAPA mRNA (PMID 34057650)
- [the compound results in increased abundance of Particulate Matter] which results in decreased expression of PLXNA1B protein (PMID 34057650)
- [the compound results in increased abundance of Particulate Matter] which results in increased expression of PLXNB2B protein (PMID 34057650)
- [the compound results in increased abundance of Particulate Matter] which results in decreased expression of PMT mRNA (PMID 34057650)
- [the compound results in increased abundance of Particulate Matter] which results in increased expression of PNOCB mRNA (PMID 36371460)
- [the compound results in increased abundance of Particulate Matter] which results in decreased expression of POLR1C protein (PMID 34057650)
- [the compound results in increased abundance of Particulate Matter] which results in increased expression of POLR1H mRNA (PMID 34057650)
- [the compound results in increased abundance of Particulate Matter] which results in decreased expression of POLR2L protein (PMID 34057650)
- [the compound results in increased abundance of Particulate Matter] which results in increased expression of PON1 mRNA (PMID 34057650)
- [the compound results in increased abundance of Particulate Matter] which results in increased expression of PON1 protein (PMID 34057650)
- [the compound results in increased abundance of Particulate Matter] which results in increased expression of PON3 mRNA (PMID 34057650)
- [the compound results in increased abundance of Particulate Matter] which results in increased expression of PORB mRNA (PMID 34057650)
- [the compound results in increased abundance of Particulate Matter] which results in decreased expression of POSTNA protein (PMID 34057650)
- [the compound results in increased abundance of Particulate Matter] which results in increased expression of POU2F3 mRNA (PMID 34057650)
- [the compound results in increased abundance of Particulate Matter] which results in decreased expression of PPA1A protein (PMID 34057650)
- [the compound results in increased abundance of Particulate Matter] which results in decreased expression of PPA1B protein (PMID 34057650)
- [the compound results in increased abundance of Particulate Matter] which results in increased expression of PPARG mRNA (PMID 34057650)
- [the compound results in increased abundance of Particulate Matter] which results in decreased expression of PPDPFB mRNA (PMID 36371460)
- [the compound results in increased abundance of Particulate Matter] which results in decreased expression of PPIAB protein (PMID 34057650)
- [the compound results in increased abundance of Particulate Matter] which results in increased expression of PPM1H protein (PMID 34057650)
- [the compound results in increased abundance of Particulate Matter] which results in decreased expression of PPM1KB protein (PMID 34057650)
- [the compound results in increased abundance of Particulate Matter] which results in decreased expression of PPP1R9A protein (PMID 34057650)
- [the compound results in increased abundance of Particulate Matter] which results in decreased expression of PPP4R2B protein (PMID 34057650)
- [the compound results in increased abundance of Particulate Matter] which results in increased expression of PRDX1 mRNA (PMID 34057650)
- [the compound results in increased abundance of Particulate Matter] which results in increased expression of PRDX1 protein (PMID 34057650)
- [the compound results in increased abundance of Particulate Matter] which results in decreased expression of PRKAR1B protein (PMID 34057650)
- [the compound results in increased abundance of Particulate Matter] which results in increased expression of PRKCHB mRNA (PMID 34057650)
- [the compound results in increased abundance of Particulate Matter] which results in decreased expression of PROCA protein (PMID 34057650)
- [the compound results in increased abundance of Particulate Matter] which results in decreased expression of PRPF18 protein (PMID 34057650)
- [the compound results in increased abundance of Particulate Matter] which results in decreased expression of PRPH2B protein (PMID 34057650)
- [the compound results in increased abundance of Particulate Matter] which affects the expression of PRSS1 mRNA (PMID 36371460)
- [the compound results in increased abundance of Particulate Matter] which results in decreased expression of PRSS1 protein (PMID 34057650)
- [the compound results in increased abundance of Particulate Matter] which results in decreased expression of PRSS35 mRNA (PMID 36371460)
- [the compound results in increased abundance of Particulate Matter] which affects the expression of PRSS59.1 mRNA (PMID 36371460)
- [the compound results in increased abundance of Particulate Matter] which results in decreased expression of PRSS59.1 protein (PMID 34057650)
- [the compound results in increased abundance of Particulate Matter] which affects the expression of PRSS59.2 mRNA (PMID 36371460)
- [the compound results in increased abundance of Particulate Matter] which results in increased expression of PRSS60.2 mRNA (PMID 34057650)
- [the compound results in increased abundance of Particulate Matter] which results in decreased expression of PSMC4 protein (PMID 34057650)
- [the compound results in increased abundance of Particulate Matter] which results in increased expression of PSME1 mRNA (PMID 34057650)
- [the compound results in increased abundance of Particulate Matter] which results in increased expression of PTGDSB.1 mRNA (PMID 34057650, 36371460)
- [the compound results in increased abundance of Particulate Matter] which results in increased expression of PTGDSB.1 protein (PMID 34057650)
- [the compound results in increased abundance of Particulate Matter] which results in increased expression of PTGDSB.2 mRNA (PMID 34057650, 36371460)
- [the compound results in increased abundance of Particulate Matter] which results in increased expression of PTGR1.2 protein (PMID 34057650)
- [the compound results in increased abundance of Particulate Matter] which results in decreased expression of PTMAA protein (PMID 34057650)
- [the compound results in increased abundance of Particulate Matter] which results in decreased expression of PTPA protein (PMID 34057650)
- [the compound results in increased abundance of Particulate Matter] which results in decreased expression of PTPRT protein (PMID 34057650)
- [the compound results in increased abundance of Particulate Matter] which results in decreased expression of PTPRZ1B protein (PMID 34057650)
- [the compound results in increased abundance of Particulate Matter] which results in increased expression of PTS mRNA (PMID 34057650)
- [the compound results in increased abundance of Particulate Matter] which results in decreased expression of PUM2 protein (PMID 34057650)
- [the compound results in increased abundance of Particulate Matter] which results in decreased expression of PVALB3 protein (PMID 34057650)
- [the compound results in increased abundance of Particulate Matter] which results in increased expression of PVALB3 mRNA (PMID 34057650)
- [the compound results in increased abundance of Particulate Matter] which results in increased expression of PVALB5 mRNA (PMID 36371460)
- [the compound results in increased abundance of Particulate Matter] which results in decreased expression of PVALB6 protein (PMID 34057650)
- [the compound results in increased abundance of Particulate Matter] which results in decreased expression of PVALB7 protein (PMID 34057650)
- [the compound results in increased abundance of Particulate Matter] which results in increased expression of PVALB7 mRNA (PMID 34057650)
- [the compound results in increased abundance of Particulate Matter] which results in increased expression of PVALB8 mRNA (PMID 34057650)
- [the compound results in increased abundance of Particulate Matter] which results in decreased expression of PWP1 protein (PMID 34057650)
- [the compound results in increased abundance of Particulate Matter] which results in decreased expression of PYCARD protein (PMID 34057650)
- [the compound results in increased abundance of Particulate Matter] which results in increased expression of PYGMA protein (PMID 34057650)
- [the compound results in increased abundance of Particulate Matter] which results in decreased expression of PYYA protein (PMID 34057650)
- [the compound results in increased abundance of Particulate Matter] which results in increased expression of RAB11AL mRNA (PMID 34057650)
- [the compound results in increased abundance of Particulate Matter] which results in decreased expression of RAB3AA protein (PMID 34057650)
- [the compound results in increased abundance of Particulate Matter] which results in decreased expression of RAC3B protein (PMID 34057650)
- [the compound results in increased abundance of Particulate Matter] which results in increased expression of RAG1 mRNA (PMID 34057650)
- [the compound results in increased abundance of Particulate Matter] which results in decreased expression of RAP1AA protein (PMID 34057650)
- [the compound results in increased abundance of Particulate Matter] which results in increased expression of RARRES3 mRNA (PMID 34057650)
- [the compound results in increased abundance of Particulate Matter] which results in decreased expression of RAVER2 protein (PMID 34057650)
- [the compound results in increased abundance of Particulate Matter] which results in decreased expression of RBBP4 protein (PMID 34057650)
- [the compound results in increased abundance of Particulate Matter] which results in decreased expression of RBM14B protein (PMID 34057650)
- [the compound results in increased abundance of Particulate Matter] which results in decreased expression of RBP1.2 mRNA (PMID 34057650)
- [the compound results in increased abundance of Particulate Matter] which results in decreased expression of RBP2A mRNA (PMID 34057650)
- [the compound results in increased abundance of Particulate Matter] which results in decreased expression of RBP2A protein (PMID 34057650)
- [the compound results in increased abundance of Particulate Matter] which results in decreased expression of RBP2B mRNA (PMID 36371460)
- [the compound results in increased abundance of Particulate Matter] which results in decreased expression of RBP3 protein (PMID 34057650)
- [the compound results in increased abundance of Particulate Matter] which results in decreased expression of RBPMS2B protein (PMID 34057650)
- [the compound results in increased abundance of Particulate Matter] which results in decreased expression of RCVRN2 protein (PMID 34057650)
- [the compound results in increased abundance of Particulate Matter] which results in decreased expression of RCVRN3 protein (PMID 34057650)
- [the compound results in increased abundance of Particulate Matter] which results in decreased expression of RCVRNA protein (PMID 34057650)
- [the compound results in increased abundance of Particulate Matter] which results in increased expression of RDH12L mRNA (PMID 34057650)
- [the compound results in increased abundance of Particulate Matter] which results in decreased expression of REEP6 mRNA (PMID 34057650)
- [the compound results in increased abundance of Particulate Matter] which results in decreased expression of RGCC protein (PMID 34057650)
- [the compound results in increased abundance of Particulate Matter] which results in decreased expression of RGN protein (PMID 34057650)
- [the compound results in increased abundance of Particulate Matter] which results in increased expression of RHCGA mRNA (PMID 34057650)
- [the compound results in increased abundance of Particulate Matter] which results in increased expression of RHCGB mRNA (PMID 34057650)
- [the compound results in increased abundance of Particulate Matter] which results in increased expression of RHCGL1 mRNA (PMID 34057650)
- [the compound results in increased abundance of Particulate Matter] which results in decreased expression of RHO mRNA (PMID 34057650)
- [the compound results in increased abundance of Particulate Matter] which results in increased expression of RHO mRNA (PMID 36371460)
- [the compound results in increased abundance of Particulate Matter] which results in decreased expression of RHOL mRNA (PMID 34057650)
- [the compound results in increased abundance of Particulate Matter] which results in decreased expression of RLBP1A protein (PMID 34057650)
- [the compound results in increased abundance of Particulate Matter] which results in increased expression of RLBP1A mRNA (PMID 36371460)
- [the compound results in increased abundance of Particulate Matter] which results in decreased expression of RLBP1B protein (PMID 34057650)
- [the compound results in increased abundance of Particulate Matter] which results in decreased expression of RLN3A protein (PMID 34057650)
- [the compound results in increased abundance of Particulate Matter] which results in decreased expression of RNASEL3 mRNA (PMID 34057650)
- [the compound results in increased abundance of Particulate Matter] which results in decreased expression of RNF182 mRNA (PMID 34057650)
- [the compound results in increased abundance of Particulate Matter] which results in increased expression of RNF214 protein (PMID 34057650)
- [the compound results in increased abundance of Particulate Matter] which results in decreased expression of ROM1A mRNA (PMID 34057650)
- [the compound results in increased abundance of Particulate Matter] which results in decreased expression of ROM1B mRNA (PMID 34057650)
- [the compound results in increased abundance of Particulate Matter] which results in decreased expression of RORCA mRNA (PMID 34057650)
- [the compound results in increased abundance of Particulate Matter] which results in decreased expression of RORCB mRNA (PMID 34057650)
- [the compound results in increased abundance of Particulate Matter] which results in decreased expression of RPE protein (PMID 34057650)
- [the compound results in increased abundance of Particulate Matter] which results in decreased expression of RPE65A protein (PMID 34057650)
- [the compound results in increased abundance of Particulate Matter] which results in decreased expression of RPL14 mRNA (PMID 36371460)
- [the compound results in increased abundance of Particulate Matter] which results in decreased expression of RPL22 mRNA (PMID 36371460)
- [the compound results in increased abundance of Particulate Matter] which results in decreased expression of RPL23 mRNA (PMID 36371460)
- [the compound results in increased abundance of Particulate Matter] which results in decreased expression of RPL23A mRNA (PMID 36371460)
- [the compound results in increased abundance of Particulate Matter] which results in decreased expression of RPL24 mRNA (PMID 36371460)
- [the compound results in increased abundance of Particulate Matter] which results in decreased expression of RPL27 mRNA (PMID 36371460)
- [the compound results in increased abundance of Particulate Matter] which results in decreased expression of RPL28 mRNA (PMID 36371460)
- [the compound results in increased abundance of Particulate Matter] which results in decreased expression of RPL29 mRNA (PMID 36371460)
- [the compound results in increased abundance of Particulate Matter] which results in decreased expression of RPL30 mRNA (PMID 36371460)
- [the compound results in increased abundance of Particulate Matter] which results in decreased expression of RPL30 protein (PMID 34057650)
- [the compound results in increased abundance of Particulate Matter] which results in decreased expression of RPL31 mRNA (PMID 36371460)
- [the compound results in increased abundance of Particulate Matter] which results in decreased expression of RPL32 mRNA (PMID 36371460)
- [the compound results in increased abundance of Particulate Matter] which results in decreased expression of RPL34 mRNA (PMID 36371460)
- [the compound results in increased abundance of Particulate Matter] which results in decreased expression of RPL35 mRNA (PMID 36371460)
- [the compound results in increased abundance of Particulate Matter] which results in decreased expression of RPL35A mRNA (PMID 36371460)
- [the compound results in increased abundance of Particulate Matter] which results in decreased expression of RPL36 mRNA (PMID 36371460)
- [the compound results in increased abundance of Particulate Matter] which results in decreased expression of RPL36A mRNA (PMID 36371460)
- [the compound results in increased abundance of Particulate Matter] which results in decreased expression of RPL38 mRNA (PMID 36371460)
- [the compound results in increased abundance of Particulate Matter] which results in decreased expression of RPL39 mRNA (PMID 36371460)
- [the compound results in increased abundance of Particulate Matter] which results in decreased expression of RPLP1 mRNA (PMID 36371460)
- [the compound results in increased abundance of Particulate Matter] which results in decreased expression of RPLP2 mRNA (PMID 36371460)
- [the compound results in increased abundance of Particulate Matter] which results in decreased expression of RPLP2B mRNA (PMID 36371460)
- [the compound results in increased abundance of Particulate Matter] which results in decreased expression of RPRD2B protein (PMID 34057650)
- [the compound results in increased abundance of Particulate Matter] which results in decreased expression of RPS12 mRNA (PMID 36371460)
- [the compound results in increased abundance of Particulate Matter] which results in decreased expression of RPS13 mRNA (PMID 36371460)
- [the compound results in increased abundance of Particulate Matter] which results in decreased expression of RPS14 mRNA (PMID 36371460)
- [the compound results in increased abundance of Particulate Matter] which results in decreased expression of RPS15 mRNA (PMID 36371460)
- [the compound results in increased abundance of Particulate Matter] which results in decreased expression of RPS15A mRNA (PMID 36371460)
- [the compound results in increased abundance of Particulate Matter] which results in decreased expression of RPS16 mRNA (PMID 36371460)
- [the compound results in increased abundance of Particulate Matter] which results in decreased expression of RPS17 mRNA (PMID 36371460)
- [the compound results in increased abundance of Particulate Matter] which results in decreased expression of RPS18 mRNA (PMID 36371460)
- [the compound results in increased abundance of Particulate Matter] which results in decreased expression of RPS19 mRNA (PMID 36371460)
- [the compound results in increased abundance of Particulate Matter] which results in decreased expression of RPS21 mRNA (PMID 36371460)
- [the compound results in increased abundance of Particulate Matter] which results in decreased expression of RPS23 mRNA (PMID 36371460)
- [the compound results in increased abundance of Particulate Matter] which results in decreased expression of RPS25 mRNA (PMID 36371460)
- [the compound results in increased abundance of Particulate Matter] which results in decreased expression of RPS26 mRNA (PMID 36371460)
- [the compound results in increased abundance of Particulate Matter] which results in decreased expression of RPS26L mRNA (PMID 36371460)
- [the compound results in increased abundance of Particulate Matter] which results in decreased expression of RPS27.1 mRNA (PMID 36371460)
- [the compound results in increased abundance of Particulate Matter] which results in decreased expression of RPS27.2 mRNA (PMID 36371460)
- [the compound results in increased abundance of Particulate Matter] which results in decreased expression of RPS28 mRNA (PMID 36371460)
- [the compound results in increased abundance of Particulate Matter] which results in decreased expression of RPS29 mRNA (PMID 36371460)
- [the compound results in increased abundance of Particulate Matter] which results in decreased expression of RS1B protein (PMID 34057650)
- [the compound results in increased abundance of Particulate Matter] which results in decreased expression of RTBDN protein (PMID 34057650)
- [the compound results in increased abundance of Particulate Matter] which results in decreased expression of RXFP2B mRNA (PMID 34057650)
- [the compound results in increased abundance of Particulate Matter] which results in increased expression of S100A10B mRNA (PMID 34057650)
- [the compound results in increased abundance of Particulate Matter] which results in decreased expression of S100A11 protein (PMID 34057650)
- [the compound results in increased abundance of Particulate Matter] which results in increased expression of S100A11 mRNA (PMID 36371460)
- [the compound results in increased abundance of Particulate Matter] which results in increased expression of S100Z mRNA (PMID 34057650)
- [the compound results in increased abundance of Particulate Matter] which results in decreased expression of SAGA mRNA (PMID 34057650)
- [the compound results in increased abundance of Particulate Matter] which results in decreased expression of SAGA protein (PMID 34057650)
- [the compound results in increased abundance of Particulate Matter] which results in decreased expression of SAGB mRNA (PMID 34057650)
- [the compound results in increased abundance of Particulate Matter] which results in decreased expression of SAGB protein (PMID 34057650)
- [the compound results in increased abundance of Particulate Matter] which results in decreased expression of SAMD7 mRNA (PMID 34057650)
- [the compound results in increased abundance of Particulate Matter] which results in decreased expression of SAP30BP protein (PMID 34057650)
- [the compound results in increased abundance of Particulate Matter] which results in decreased expression of SCEL protein (PMID 34057650)
- [the compound results in increased abundance of Particulate Matter] which results in increased expression of SCEL mRNA (PMID 34057650)
- [the compound results in increased abundance of Particulate Matter] which results in increased expression of SCINLA mRNA (PMID 34057650, 36371460)
- [the compound results in increased abundance of Particulate Matter] which results in increased expression of SCPP9 mRNA (PMID 34057650)
- [the compound results in increased abundance of Particulate Matter] which results in increased expression of SDR42E1 mRNA (PMID 34057650)
- [the compound results in increased abundance of Particulate Matter] which results in increased expression of SEBOX mRNA (PMID 34057650)
- [the compound results in increased abundance of Particulate Matter] which results in decreased expression of SEC23IP protein (PMID 34057650)
- [the compound results in increased abundance of Particulate Matter] which results in decreased expression of SEC61G mRNA (PMID 36371460)
- [the compound results in increased abundance of Particulate Matter] which results in decreased expression of SEL1L protein (PMID 34057650)
- [the compound results in increased abundance of Particulate Matter] which results in increased expression of SELE mRNA (PMID 34057650)
- [the compound results in increased abundance of Particulate Matter] which results in increased expression of SELENOW2B mRNA (PMID 34057650)
- [the compound results in increased abundance of Particulate Matter] which results in decreased expression of SEPHS1 protein (PMID 34057650)
- [the compound results in increased abundance of Particulate Matter] which results in decreased expression of SEPT8B protein (PMID 34057650)
- [the compound results in increased abundance of Particulate Matter] which results in decreased expression of SEPTIN8B mRNA (PMID 36371460)
- [the compound results in increased abundance of Particulate Matter] which results in decreased expression of SERPINA1 mRNA (PMID 36371460)
- [the compound results in increased abundance of Particulate Matter] which results in decreased expression of SERPINA1L mRNA (PMID 34057650)
- [the compound results in increased abundance of Particulate Matter] which results in decreased expression of SERPINB1 protein (PMID 34057650)
- [the compound results in increased abundance of Particulate Matter] which results in increased expression of SFT2D2A mRNA (PMID 34057650)
- [the compound results in increased abundance of Particulate Matter] which results in decreased expression of SH3BGRL2 protein (PMID 34057650)
- [the compound results in increased abundance of Particulate Matter] which results in decreased expression of SHANK2B protein (PMID 34057650)
- [the compound results in increased abundance of Particulate Matter] which results in decreased expression of SHC2 mRNA (PMID 34057650)
- [the compound results in increased abundance of Particulate Matter] which results in decreased expression of SI protein (PMID 34057650)
- [the compound results in increased abundance of Particulate Matter] which results in increased expression of SIRT3 protein (PMID 34057650)
- [the compound results in increased abundance of Particulate Matter] which results in decreased expression of SLC12A5 protein (PMID 34057650)
- [the compound results in increased abundance of Particulate Matter] which results in decreased expression of SLC13A2 mRNA (PMID 34057650)
- [the compound results in increased abundance of Particulate Matter] which results in increased expression of SLC14A2 mRNA (PMID 34057650)
- [the compound results in increased abundance of Particulate Matter] which results in increased expression of SLC15A1B mRNA (PMID 34057650)
- [the compound results in increased abundance of Particulate Matter] which results in increased expression of SLC16A12B mRNA (PMID 34057650)
- [the compound results in increased abundance of Particulate Matter] which results in decreased expression of SLC1A7A mRNA (PMID 34057650)
- [the compound results in increased abundance of Particulate Matter] which results in increased expression of SLC1A8B mRNA (PMID 34057650)

Compound: Vehicle Emissions (MeSH D001335)
